3,3'-iminodipropionitrile
Chlorocebus aethiops, Comparative Toxicogenomics Database, MeSH C008110

Effects on cell and tissue processes:
- 3,3'-iminodipropionitrile affects ATP metabolic process, in COS Cells (PMID 32949729)
- [3,3'-iminodipropionitrile affects ATP metabolic process] which results in decreased abundance of Adenosine Triphosphate, in COS Cells (PMID 32949729)
- 3,3'-iminodipropionitrile results in increased negative regulation of cell population proliferation, in COS Cells (PMID 32949729)
